MNXR153450: Phosphoethanolamine lipid A transport via vector (periplasm to extracellular)

Reaction: Phosphoethanolamine KDO(2)-lipid (A) (MNXM731245) [side 1] = Phosphoethanolamine KDO(2)-lipid (A) (MNXM731245) [side 2]
Mass and charge balanced. Transport between compartments.

The same reaction in each source database:
- BiGG ENLIPAtex (Phosphoethanolamine lipid A transport via vector (periplasm to extracellular)): Phosphoethanolamine KDO(2)-lipid (A) [extracellular] = Phosphoethanolamine KDO(2)-lipid (A) [periplasm]
- BiGG EX_enlipa_e (Phosphoethanolamine KDO(2)-lipid (A) exchange): Phosphoethanolamine KDO(2)-lipid (A) [model boundary] = Phosphoethanolamine KDO(2)-lipid (A) [extracellular]
